Regulated entity: DAP
Type: protein
Organism: Homo sapiens
Identifier: P51397
Protein name: Death-associated protein 1

Curated causal relations that act on it:
- MTOR (Serine/threonine-protein kinase mTOR) down-regulates the activity of DAP by phosphorylation at Ser51 (DQEWESPsPPKPTVF), Ser3 (DQEWESPsPPKPTVF).
  Evidence (PMID 20537536; Homo sapiens): A critical step in autophagy induction comprises the inactivation of a key negative regulator of the process, the Ser/Thr kinase mammalian target of rapamycin (mTOR). Here we identify death-associated protein 1 (DAP1) as a novel substrate of mTOR that negatively regulates autophagy. Mapping of the phosphorylation sites and analysis of phosphorylation mutants indicated that DAP1 is functionally silenced in growing cells through mTOR-dependent phosphorylations on Ser3 and Ser51.